Organism: Homo sapiens
Location: Cytoplasm; Cytoplasm; cytoskeleton; Cell junction; Cell junction; synapse; synapse; Cell projection; Cell projection; postsynaptic cell membrane; postsynaptic density; dendrite; axon
General function: Involved in protein kinase binding
Specific function: Acts as a negative regulator of SRC by activating CSK which inhibits SRC activity and downstream signaling, leading to impaired cell spreading and migration. Regulates dendritic spine morphology. Involved in calcium-dependent exocytosis. May play a role in neurotransmitter release or synapse maintenance
Domains: AIP3 (PF03915)

Associated metabolites:
Calcium

References:
PMID 14702039, PMID 15489334, PMID 16625196, PMID 11214970, PMID 17525734, PMID 15822905, PMID 18662323, PMID 14657239, PMID 18475297, PMID 19146815

Protein: SRC kinase signaling inhibitor 1 (gene SRCIN1, UniProt Q9C0H9, HMDBP08000, locus 17q12); also called SNAP-25-interacting protein, SNIP, p130Cas-associated protein, p140Cap